Reaction: D-3-Hydroxy-4-trans-decenoyl-CoA <-> H2O + trans-2,trans-4-Decadienoyl-CoA (SABIO-RK)

Escherichia coli: 3-hydroxybutyryl-CoA epimerase (EC 5.1.2.3), fadB (P21177), fadA (P21151), fadB (P21177). Source: Epimerization of 3-hydroxy-4-trans-decenoyl coenzyme A by a dehydration/hydration mechanism catalyzed by the multienzyme complex of fatty acid oxidation from Escherichia coli (PMID 1748662).
  - D-3-Hydroxy-4-trans-decenoyl-CoA => trans-2,trans-4-Decadienoyl-CoA + H2O; rate law Michaelis-Menten; pH 8; Km(D-3-Hydroxy-4-trans-decenoyl-CoA) 0.038 M, Vmax 0.001033 katal g^-1